Tetrazoles
Mus musculus, Comparative Toxicogenomics Database, MeSH D013777

Interactions in context:
- Tetrazoles analog binds to and results in increased activity of HCAR2 protein (PMID 20363624)
- [Tetrazoles analog binds to and results in increased activity of HCAR2 protein] which results in decreased abundance of Fatty Acids, Nonesterified (PMID 20363624)
